5,6,7,8-tetrahydrosarcinapterin biosynthesis in Methanosarcina mazei (strain ATCC BAA-159 / DSM 3647 / Goe1 / Go1 / JCM 11833 / OCM 88) (Methanosarcina frisia)

Class: Cofactor biosynthesis

Member: Tetrahydromethanopterin:alpha-L-glutamate ligase, gene mptN (MM_0111), UniProt Q8Q0M5, EC 6.3.2.33
  5,6,7,8-tetrahydromethanopterin + L-glutamate + ATP = 5,6,7,8-tetrahydrosarcinapterin + ADP + phosphate + H(+) [RHEA:30567]
  Cofactors: Mg(2+), Mn(2+)
  Function: Catalyzes the ATP or GTP-dependent addition of one L-glutamate molecule to tetrahydromethanopterin, producing tetrahydrosarcinapterin.
